Loss of proteome stability during ageing impacts on genome (and metabolome) integrity, resulting in disease prone cells/organisms
Proteome Stability as a Key Factor of Genome Integrity. Sentiljana Gumeni, et al. Int J Mol Sci. 2017 Oct;18(10):2036. PMC5666718, F2

Loss of proteome stability during ageing impacts on genome (and metabolome) integrity, resulting in disease prone cells/organisms. Young biological systems are characterized by low levels of damaged biomolecules due to highly active proteostatic pathways and stress responses (e.g., the Nrf2 pathway). This period of life is characterized by genome stability as a result of precise duplication and effective repair pathways (blue arrows in left panel denote balanced cross-talk among shown pathways and regulatory modules). On the other hand, the age-related collapse of proteostatic modules functionality and/or expression levels (red arrows; upper right panel), along with increased oxidative stress and the accumulation of non-functional polypeptides and/or protein aggregates (black arrows; upper right panel), compromises proteome integrity leading to significantly reduced chances of survival/health due to metabolic alterations and/or genomic instability (caused by ineffective DNA maintenance and/or repair). Eventually, a vicious circle (red arrows; lower right panel) may be formed where a mildly unstable genome accelerates proteome instability (and consequently metabolic alterations) due to synthesis of mutated polypeptides, which progressively increase the attrition of protein machines. This vicious circle gradually results in an increasingly stressful cellular landscape that favors the appearance of age-related diseases (e.g., cancer).

Text mining of the figure suggests these Homo sapiens genes: GABPA, NFE2L2, ALPP, ATHS, SLPI, CCL27, ATRNL1, PDLIM3, NAT10, ASRGL1, UPP1, MRFAP1L2, UPRT
